Curated chemical-gene interactions, Comparative Toxicogenomics Database
Organism: Echinoidea

Effects on cell and tissue processes:
- the compound promotes the reaction [Herbicides affects cell cycle], in Embryo, Nonmammalian (PMID 11896679)
- the compound results in decreased cell cycle, in Embryo, Nonmammalian (PMID 15182708)
- the compound promotes the reaction [Herbicides affects mitotic M phase], in Embryo, Nonmammalian (PMID 11896679)

Compound: Glyphosate (MeSH D000097797)
